Valproic acid <=> 2-n-Propyl-3-pentenoic acid
KEGG reaction R08337

Equation:
Valproic acid <=> 2-n-Propyl-3-pentenoic acid

Compounds:
  Valproic acid (C07185, C8H16O2)
  2-n-Propyl-3-pentenoic acid (C16654, C8H14O2)

Substrate-product pairs:
  Valproic acid / 2-n-Propyl-3-pentenoic acid (RC02237)

Pathways:
  Drug metabolism - cytochrome P450 (map00982)

Comment:
  gamma-dehydrogenation
  incomplete reaction
